SBML model, repository sybila/casq-fork: aeon_models model_map4_RA_map_V1 (part 3 of 3)

Created by CaSQ 1.3.1

- CTNND1_phosphorylated: level 1 if sa926 = 1 and csa48 = 0; otherwise 0
   inputs: CTNND1 (activates), VEGFC/MET_complex (inhibits)
   Reference hsa04520+1500
- LTBP1: level 1 if sa936 = 1 and sa937 = 0; otherwise 0
   inputs: LTBP1 (activates), COMP (inhibits)
   Reference hsa04350+4052
- GAB2_phosphorylated: level 1 if csa38 = 1 or sa306 = 1; otherwise 0
   inputs: FYN/CD3E_complex (activates), GRB2 (activates)
   Reference hsa05220+9846
- Apoptosis_phenotype: level 1 if (sa697 = 1 or sa701 = 1 or sa689 = 1 or sa687 = 1 or sa705 = 1 or sa704 = 1 or sa95 = 1 or sa1436 = 1 or sa1293 = 1) and sa1684 = 0; otherwise 0
   inputs: BAX_rna (activates), PMAIP1_rna (activates), FASL_rna (activates), BCL2L11_rna (activates), TNFRSF10B_rna (activates), TNFRSF10A_rna (activates), CASP8 (activates), CASP3_phosphorylated (activates), FLIP_rna (inhibits), CAV1_rna (activates)
- SERPINE1_rna: level 1 if sa1366 = 1; otherwise 0
   inputs: TP53_phosphorylated_Nucleus (activates)
   Reference hsa04115+7157
- Cell growth/Survival/Proliferation_phenotype: level 1 if sa682 = 1 or sa693 = 1 or sa1691 = 1 or sa717 = 1 or sa1373 = 1 or csa80 = 1 or sa1662 = 1 or sa1285 = 1 or sa1691 = 1 or sa1345 = 1; otherwise 0
   inputs: RPS6KB1_phosphorylated (activates), YWHAQ_rna (activates), BCL2L1_rna (activates), BCL2_phosphorylated (activates), CREB1_phosphorylated (activates), NFKB/N_complex (activates), TNF_Secreted Molecules (activates), p38MAPK_phosphorylated (activates), ADAMTS9_rna (activates)
- PI3,4,5-P_3_simple_molecule: level 1 if sa953 = 1 and sa311 = 1 and sa1534 = 0; otherwise 0
   inputs: PI4,5-P_2_simple_molecule (activates), PIK3R5_phosphorylated (activates), PTEN (inhibits)
   Reference hsa04662+118788 Reference hsa04151+5728
- PERP_rna: level 1 if sa1366 = 1; otherwise 0
   inputs: TP53_phosphorylated_Nucleus (activates)
   Reference hsa04115+7157
- THBS1_rna: level 1 if sa1366 = 1; otherwise 0
   inputs: TP53_phosphorylated_Nucleus (activates)
   Reference hsa04115+7157
- Angiogenesis_phenotype: level 1 if sa1098 = 1 and sa951 = 0 and sa959 = 0; otherwise 0
   inputs: SERPINE1_rna (inhibits), THBS1_rna (inhibits), VEGFA_rna (activates)
- ARHGAP35_phosphorylated: level 1 if sa824 = 1; otherwise 0
   inputs: CSK (activates)
   Reference hsa04810+2909
- MDM2_phosphorylated: level 1 if (sa695 = 1 or sa313 = 1) and sa1009 = 1; otherwise 0
   inputs: MDM2 (activates), TP53_phosphorylated_Cytoplasm (activates), AKT2_phosphorylated (activates)
   Reference hsa05200+4193
- MDM2_rna: level 1 if sa1366 = 1; otherwise 0
   inputs: TP53_phosphorylated_Nucleus (activates)
   Reference hsa04115+7157
- MDM2: level 1 if sa1008 = 1; otherwise 0
   inputs: MDM2_rna (activates)
- PDE3A_phosphorylated: level 1 if sa313 = 1; otherwise 0
   inputs: AKT2_phosphorylated (activates)
   Reference hsa04910+5139
- RAPGEF1: level 1 if sa1015 = 1 and sa786 = 1; otherwise 0
   inputs: RAPGEF1 (activates), CRKL_phosphorylated (activates)
   Reference hsa04510+2889
- GNAI3: level 1 if (csa54 = 1 or csa63 = 1) and sa1019 = 1; otherwise 0
   inputs: GNAI3 (activates), CXCR6/ARRB1_complex (activates), CXCR4/CXCL12_complex (activates)
   Reference hsa04510+2889
- TXK: level 1 if sa1026 = 1; otherwise 0
   inputs: TXK (activates)
   Reference hsa04670+3702
- CSF2_rna: level 1 if sa1524 = 1 and sa1506 = 1 and sa1372 = 1; otherwise 0
   inputs: FOS_Nucleus (activates), NFAT5_phosphorylated (activates), JUN_phosphorylated (activates)
   Reference hsa04657+1437
- STMN1_phosphorylated: level 1 if sa272 = 1; otherwise 0
   inputs: MAPK1_phosphorylated (activates)
   Reference hsa04010+3925
- actived_H_2_O_2_simple_molecule: level 1 if sa1045 = 1 and csa57 = 1; otherwise 0
   inputs: H_2_O_2_simple_molecule (activates), NCF/CYBB/CYBA_complex (activates)
   Reference hsa04670+4689
- NLK_phosphorylated: level 1 if sa1451 = 1; otherwise 0
   inputs: MAP3K7_phosphorylated (activates)
   Reference hsa04010+6885 IPA
- VEGFA_rna: level 1 if sa1523 = 1; otherwise 0
   inputs: STAT1_phosphorylated_Nucleus (activates)
- IFNB1_rna: level 1 if sa1529 = 1 and sa183 = 0; otherwise 0
   inputs: IRF7_phosphorylated (activates), NRF1 (inhibits)
   Reference hsa04620+3665 IPA
- NOD2: level 1 if sa1109 = 1 and sa1111 = 1; otherwise 0
   inputs: NOD2 (activates), MDP_simple_molecule (activates)
   Reference hsa04621+64127
- p38MAPK_rna: level 1 if sa1124 = 0; otherwise 0
   inputs: MIR451A_rna (inhibits)
- cGAS: level 1 if sa1133 = 1; otherwise 0
   inputs: cGAS_rna (activates)
- ZC3H12A: level 1 if sa1188 = 1; otherwise 0
   inputs: ZC3H12A_rna (activates)
- IL6_Cytoplasm: level 1 if sa151 = 1 and sa1140 = 0; otherwise 0
   inputs: IL6_rna (activates), ZC3H12A (inhibits)
- MIR10a_rna: level 1 if sa1153 = 0; otherwise 0
   inputs: YY1 (inhibits)
   PMID 26821827
- YY1: level 1 if sa1219 = 1; otherwise 0
   inputs: YY1_rna (activates)
   PMID 27829535
- IRAK4_rna: level 1 if sa1150 = 0; otherwise 0
   inputs: MIR10a_rna (inhibits)
- MAP3K7_rna: level 1 if sa1150 = 0; otherwise 0
   inputs: MIR10a_rna (inhibits)
- BTRC_rna: level 1 if sa1150 = 0; otherwise 0
   inputs: MIR10a_rna (inhibits)
   PMID 26821827
- BSG: level 1 if sa1165 = 1; otherwise 0
   inputs: BSG_rna (activates)
- IL17F_rna: level 1 if sa1279 = 1; otherwise 0
   inputs: STAT3_phosphorylated_Nucleus (activates)
   Reference hsa04659+6774
- IL7_Cytoplasm: level 1 if sa1171 = 1; otherwise 0
   inputs: IL7_rna (activates)
- STAT4_rna: level 1 if sa127 = 1; otherwise 0
   inputs: MAPK14_phosphorylated (activates)
   PMID 17502367
- MMP9_rna: level 1 if csa80 = 1; otherwise 0
   inputs: NFKB/N_complex (activates)
   PMID 11376631
- MMP9: level 1 if sa1198 = 1; otherwise 0
   inputs: MMP9_rna (activates)
- IL26: level 1 if sa1203 = 1; otherwise 0
   inputs: IL26_rna (activates)
- MAPK3_phosphorylated: level 1 if sa1131 = 1 or sa270 = 1 or sa298 = 1; otherwise 0
   inputs: cGAS (activates), MAP2K1_phosphorylated (activates), TRAF2 (activates)
   PMID 26819496
- MAP2K7_phosphorylated: level 1 if sa1451 = 1 or csa5 = 1; otherwise 0
   inputs: MAP3K7_phosphorylated (activates), TAB1/TAB2/TAK1_complex (activates)
- HSPA5: level 1 if sa1226 = 1; otherwise 0
   inputs: GRP78_rna (activates)
- MMP3: level 1 if sa202 = 1; otherwise 0
   inputs: MMP3_rna (activates)
- MMP1: level 1 if sa204 = 1; otherwise 0
   inputs: MMP1_rna (activates)
- IL35: level 1 if sa1233 = 1; otherwise 0
   inputs: IL35_rna (activates)
- JAK2_phosphorylated: level 1 if (csa66 = 1 or csa67 = 1) and sa305 = 0; otherwise 0
   inputs: IL6/IL6ST_complex (activates), IL6/IL6R_complex (activates), PTPN11_phosphorylated (inhibits)
   PMID 11673558
- TNFSF11_rna: level 1 if sa1279 = 1 and csa80 = 1; otherwise 0
   inputs: STAT3_phosphorylated_Nucleus (activates), NFKB/N_complex (activates)
   Reference hsa04917+8600
- Osteoclastogenesis_phenotype: level 1 if sa1274 = 1 or sa1664 = 1 or sa1663 = 1 or sa1662 = 1 or sa1665 = 1 or sa1757 = 1 or sa1372 = 1 or sa1524 = 1; otherwise 0
   inputs: TNFSF11_rna (activates), IL17A_Secreted Molecules (activates), IL7_Secreted Molecules (activates), TNF_Secreted Molecules (activates), IL1B_Secreted Molecules (activates), NFATC1_Secreted Molecules (activates), JUN_phosphorylated (activates), FOS_Nucleus (activates)
- Bone Erosion_phenotype: level 1 if sa1275 = 1; otherwise 0
   inputs: Osteoclastogenesis_phenotype (activates)
- STAT3_phosphorylated_Cytoplasm: level 1 if (sa1734 = 1 or sa313 = 1 or sa1706 = 1) and sa1140 = 0; otherwise 0
   inputs: ZC3H12A (inhibits), TYK2_phosphorylated (activates), AKT2_phosphorylated (activates), JAK1 (activates)
   PMID 25630235, PMID 24362405
- STAT3_phosphorylated_Nucleus: level 1 if sa1278 = 1; otherwise 0
   inputs: STAT3_phosphorylated_Cytoplasm (activates)
   PMID 25630235, PMID 24362405
- p38MAPK_phosphorylated: level 1 if (sa371 = 1 or sa116 = 1 or sa126 = 1) and sa1801 = 0; otherwise 0
   inputs: MAP2K3_phosphorylated (activates), MAP2K4_phosphorylated (activates), MAP2K6_phosphorylated (activates), RAB5A (inhibits)
   PMID 24574214
- CAV1_rna: level 1 if sa1291 = 0; otherwise 0
   inputs: MIR192_rna (inhibits)
- RAB5A_rna: level 1 if sa1124 = 0; otherwise 0
   inputs: MIR451A_rna (inhibits)
   PMID 24574214
- CPNE3_rna: level 1 if sa1124 = 0; otherwise 0
   inputs: MIR451A_rna (inhibits)
   PMID 24574214
- BAD_phosphorylated: level 1 if sa117 = 1 and sa313 = 0; otherwise 0
   inputs: AKT2_phosphorylated (inhibits), MAPK8_phosphorylated (activates)
   Reference hsa04210+572
- IL12A_rna: level 1 if sa1372 = 1; otherwise 0
   inputs: JUN_phosphorylated (activates)
   Reference hsa04659+59067
- IL18: level 1 if sa1087 = 1; otherwise 0
   inputs: IL18_rna (activates)
   PMID 19225717
- SRC_phosphorylated: level 1 if csa69 = 1; otherwise 0
   inputs: IL18R/IL18_complex (activates)
- CD40_rna: level 1 if sa1528 = 1; otherwise 0
   inputs: IRF3_phosphorylated (activates)
   Reference hsa04620+3661
- CD80_rna: level 1 if sa1528 = 1; otherwise 0
   inputs: IRF3_phosphorylated (activates)
   Reference hsa04620+3661
- CD86_rna: level 1 if sa1528 = 1; otherwise 0
   inputs: IRF3_phosphorylated (activates)
   Reference hsa04620+3661
- IFNA1_rna: level 1 if sa1529 = 1; otherwise 0
   inputs: IRF7_phosphorylated (activates)
   Reference hsa04620+3665
- ADAMTS9_rna: level 1 if csa80 = 1 and sa1318 = 0; otherwise 0
   inputs: NFKB/N_complex (activates), MIR338-5P_rna (inhibits)
   PMID 28850027
- TRAF3IP2_empty: level 1 if sa174 = 1; otherwise 0
   inputs: TNFAIP3_rna (activates)
- TRAF3IP2_phosphorylated: level 1 if sa1351 = 1 and csa71 = 1; otherwise 0
   inputs: TRAF3IP2_empty (activates), IL17/IL17R_complex (activates)
   PMID 17035243
   Reference hsa04657+5970
- TRAF6_phosphorylated: level 1 if (sa1352 = 1 or csa81 = 1 or csa100 = 1) and sa72 = 1; otherwise 0
   inputs: TRAF6 (activates), TRAF3IP2_phosphorylated (activates), IRAK1/IRAK4_complex (activates), RANK/RANKL_complex (activates)
   Reference hsa04010+3654 Reference hsa04620+7189
- DVL1_phosphorylated: level 1 if csa72 = 1 or csa73 = 1; otherwise 0
   inputs: WNT/FRIZZLED_complex (activates), FRIZZLED/LRP1,5,6/WNT_complex (activates)
   IPA
- RUNX1_Cytoplasm: level 1 if (sa272 = 1 or csa31 = 1) and sa1365 = 1; otherwise 0
   inputs: RUNX1_Cytoplasm (activates), MAPK1_phosphorylated (activates), CCNB1/CDC2_complex_Cytoplasm_1 (activates)
   PMID 21059642
- TP53_phosphorylated_Nucleus: level 1 if sa695 = 1; otherwise 0
   inputs: TP53_phosphorylated_Cytoplasm (activates)
- JUN_phosphorylated: level 1 if sa117 = 1 or sa127 = 1 or sa272 = 1; otherwise 0
   inputs: MAPK8_phosphorylated (activates), MAPK14_phosphorylated (activates), MAPK1_phosphorylated (activates)
   Reference hsa04010+3725
- CREB1_phosphorylated: level 1 if sa356 = 1 or sa784 = 1 or sa373 = 1; otherwise 0
   inputs: MAPKAPK2_phosphorylated (activates), RPS6KA1_phosphorylated (activates), RPS6KA5 (activates)
   Reference hsa04010+9252 Reference hsa04010+6195
- AKT2_rna: level 1 if sa1388 = 0; otherwise 0
   inputs: MIR650_rna (inhibits)
- ca2+_ion: level 1 if sa1364 = 1 or sa1361 = 1 or sa1797 = 1; otherwise 0
   inputs: DVL1_phosphorylated (activates), TRAF6_phosphorylated (activates), PLCG1 (activates)
   PMID 25368616, PMID 16356770
   IPA
- PRRT2: level 1 if sa1399 = 1 and sa1397 = 1; otherwise 0
   inputs: PRRT2 (activates), ca2+_ion (activates)
- CAMK2A: level 1 if sa1401 = 1 and sa1397 = 1; otherwise 0
   inputs: CAMK2A (activates), ca2+_ion (activates)
   IPA
- GSK3B: level 1 if csa75 = 1 and sa1364 = 1; otherwise 0
   inputs: CTNNB/CK1A/AXIN/GSK3B/APC_complex (activates), DVL1_phosphorylated (activates)
   IPA
- CTNNB1: level 1 if csa75 = 1 and sa1364 = 1; otherwise 0
   inputs: CTNNB/CK1A/AXIN/GSK3B/APC_complex (activates), DVL1_phosphorylated (activates)
   IPA
- TCF/LEF_Cytoplasm: level 1 if sa1418 = 1 and sa1081 = 0; otherwise 0
   inputs: TCF/LEF_Cytoplasm (activates), NLK_phosphorylated (inhibits)
   Reference hsa04310+4468 IPA
- TCF/LEF_Nucleus: level 1 if sa1418 = 1; otherwise 0
   inputs: TCF/LEF_Cytoplasm (activates)
   IPA
- DKK1: level 1 if sa1419 = 1 and sa1417 = 1; otherwise 0
   inputs: TCF/LEF_Nucleus (activates), CTNNB1 (activates)
   IPA
- FN1_Secreted Molecules: level 1 if sa1419 = 1 and sa1417 = 1; otherwise 0
   inputs: TCF/LEF_Nucleus (activates), CTNNB1 (activates)
   IPA
- Cell Chemotaxis/Recruitment/Infiltration_phenotype: level 1 if sa1423 = 1 or sa421 = 1 or sa1656 = 1 or sa1655 = 1 or sa1657 = 1 or sa1660 = 1 or sa1754 = 1 or sa1755 = 1 or sa1756 = 1 or sa1740 = 1 or sa1743 = 1 or sa1744 = 1 or sa1662 = 1; otherwise 0
   inputs: FN1_Secreted Molecules (activates), RHOA (activates), CCL5 (activates), CCL2 (activates), ICAM1_Secreted Molecules (activates), CXCL8 (activates), CXCL1 (activates), CXCL2 (activates), CXCL3 (activates), CXCL9 (activates), CXCL10 (activates), CXCL11 (activates), TNF_Secreted Molecules (activates)
- CASP3_phosphorylated: level 1 if sa95 = 1 or sa1446 = 1; otherwise 0
   inputs: CASP8 (activates), CASP9 (activates)
   Reference hsa04370+842
- BID: level 1 if sa1442 = 1 and sa95 = 1; otherwise 0
   inputs: BID (activates), CASP8 (activates)
   Reference hsa04210+841
- BAX: level 1 if sa1444 = 1 and sa1442 = 1; otherwise 0
   inputs: BAX (activates), BID (activates)
   Reference hsa04210+637
- CASP9: level 1 if sa1446 = 1 and sa1444 = 1; otherwise 0
   inputs: CASP9 (activates), BAX (activates)
   Reference hsa04115+842
- MAP3K7_phosphorylated: level 1 if csa85 = 1 or sa1401 = 1; otherwise 0
   inputs: TAB1/TAB2/TRAF6_complex (activates), CAMK2A (activates)
   Reference hsa04010+6885 IPA
- NFKBIA_phosphorylated: level 1 if csa77 = 1 and csa16 = 1 and sa1716 = 0; otherwise 0
   inputs: IKBA/NFKB1/RELA_complex (activates), IKK_complex (activates), COMMD1 (inhibits)
   PMID 25368616, PMID 16356770
   Reference hsa04602+4792 Reference hsa04064+4790
- MAP4K1: level 1 if sa1466 = 1 and csa51 = 1; otherwise 0
   inputs: MAP4K1 (activates), TGFB1/TGFBR1_complex (activates)
   The network was generated through the use of IPA (QIAGEN Inc., https://www.qiagenbioinformatics.com/products/ingenuity-pathway-analysis).
- IRAK1: level 1 if sa1485 = 1 and sa54 = 1; otherwise 0
   inputs: IRAK1 (activates), MYD88 (activates)
   Reference hsa04010+3654
- TICAM2: level 1 if sa1504 = 1 and csa44 = 1; otherwise 0
   inputs: TICAM2 (activates), LY96/TLR2,4_complex (activates)
   Reference hsa04620+353376
- NFAT5_phosphorylated: level 1 if sa788 = 1 or sa791 = 1 or sa1669 = 1; otherwise 0
   inputs: CALM1,3_phosphorylated (activates), PPP3CB (activates), CALCINEURIN (activates)
   Reference hsa04660+10725
- STAT1_phosphorylated_Nucleus: level 1 if sa759 = 1; otherwise 0
   inputs: STAT1_phosphorylated_Cytoplasm (activates)
- FOS_Nucleus: level 1 if sa273 = 1; otherwise 0
   inputs: FOS_Cytoplasm (activates)
- IRF3_phosphorylated: level 1 if csa11 = 1; otherwise 0
   inputs: TBK1/IKBKE_complex (activates)
   PMID 18452992
   Reference hsa04620+3661
- IRF7_phosphorylated: level 1 if csa11 = 1; otherwise 0
   inputs: TBK1/IKBKE_complex (activates)
   Reference hsa04620+3665
- MEF2C_phosphorylated: level 1 if sa127 = 1; otherwise 0
   inputs: MAPK14_phosphorylated (activates)
   KEGG http://www.genome.jp/kegg-bin/show_pathway?hsa04010+1432
- MAX_phosphorylated: level 1 if sa127 = 1; otherwise 0
   inputs: MAPK14_phosphorylated (activates)
   KEGG http://www.genome.jp/kegg-bin/show_pathway?hsa04010+1432
- CCND1_rna: level 1 if sa1372 = 1; otherwise 0
   inputs: JUN_phosphorylated (activates)
   Reference hsa04510+595
- BRAF_phosphorylated: level 1 if sa1399 = 1 or sa330 = 1; otherwise 0
   inputs: PRRT2 (activates), NRAS (activates)
   Reference hsa04010+673
- MMP13: level 1 if csa80 = 1; otherwise 0
   inputs: NFKB/N_complex (activates)
   IPA
- Matrix Degradation_phenotype: level 1 if sa1635 = 1 or sa1230 = 1 or sa1228 = 1 or sa1642 = 1 or sa1201 = 1; otherwise 0
   inputs: MMP13 (activates), MMP1 (activates), MMP3 (activates), ADAMTS4 (activates), MMP9 (activates)
- ADAMTS4: level 1 if csa80 = 1; otherwise 0
   inputs: NFKB/N_complex (activates)
   IPA
- CCL2: level 1 if csa80 = 1; otherwise 0
   inputs: NFKB/N_complex (activates)
   IPA
- CCL5: level 1 if csa80 = 1 and sa1672 = 1; otherwise 0
   inputs: NFKB/N_complex (activates), IRF5_Nucleus (activates)
   Reference hsa04620+3663
- ICAM1_Secreted Molecules: level 1 if csa80 = 1; otherwise 0
   inputs: NFKB/N_complex (activates)
   IPA
- IL6_Secreted Molecules: level 1 if sa151 = 1; otherwise 0
   inputs: IL6_rna (activates)
   IPA
- CXCL8: level 1 if sa1506 = 1 and csa80 = 1 and sa1672 = 1 and sa284 = 0; otherwise 0
   inputs: NFAT5_phosphorylated (activates), NFKB/N_complex (activates), MIR346_rna (inhibits), IRF5_Nucleus (activates)
   Reference hsa04620+3663
- TNF_Secreted Molecules: level 1 if csa80 = 1 and sa1372 = 1 and sa1506 = 1 and sa1124 = 0; otherwise 0
   inputs: NFKB/N_complex (activates), JUN_phosphorylated (activates), MIR451A_rna (inhibits), NFAT5_phosphorylated (activates)
- IL7_Secreted Molecules: level 1 if sa1171 = 1; otherwise 0
   inputs: IL7_rna (activates)
   IPA
- IL17A_Secreted Molecules: level 1 if sa1279 = 1; otherwise 0
   inputs: STAT3_phosphorylated_Nucleus (activates)
   Reference hsa04659+6774
- IL1B_Secreted Molecules: level 1 if sa1372 = 1 and csa80 = 1; otherwise 0
   inputs: JUN_phosphorylated (activates), NFKB/N_complex (activates)
   Reference hsa04620+2353
- CALCINEURIN: level 1 if (csa96 = 1 or sa1401 = 1) and sa1669 = 1; otherwise 0
   inputs: CALCINEURIN (activates), ca2+/CALM_complex (activates), CAMK2A (activates)
   IPA
- FOXO3: level 1 if sa313 = 0; otherwise 0
   inputs: AKT2_phosphorylated (inhibits)
   Reference hsa04062+2309
- IRF5_Nucleus: level 1 if sa861 = 1; otherwise 0
   inputs: IRF5_Cytoplasm (activates)
- TRADD_phosphorylated: level 1 if csa50 = 1; otherwise 0
   inputs: TNF/TNFRSF1A,B_complex (activates)
   Reference hsa04668+8717
- FLIP_rna: level 1 if csa80 = 1; otherwise 0
   inputs: NFKB/N_complex (activates)
- BCL2L1_rna: level 1 if csa80 = 1 and sa1690 = 1 or csa80 = 1 and sa1690 = 1; otherwise 0
   inputs: NFKB/N_complex (activates), BCL2L1_gene (activates)
   Reference hsa04064+598
- IRF8_Cytoplasm: level 1 if sa1703 = 1; otherwise 0
   inputs: IRF8_Cytoplasm (activates)
- IRF8_Nucleus: level 1 if sa1703 = 1; otherwise 0
   inputs: IRF8_Cytoplasm (activates)
- JAK1: level 1 if (csa66 = 1 or csa102 = 1 or csa67 = 1) and sa1706 = 1 and sa1712 = 0 and sa1108 = 0; otherwise 0
   inputs: JAK1 (activates), IL6/IL6ST_complex (activates), SOCS3 (inhibits), PTPN6 (inhibits), IFNA1/B1/IFNAR1/R2_complex (activates), IL6/IL6R_complex (activates)
   PMID 11673558, PMID 25630235, PMID 24362405
- SOCS3_rna: level 1 if sa1279 = 1; otherwise 0
   inputs: STAT3_phosphorylated_Nucleus (activates)
   Reference hsa04630+9021
- SOCS3: level 1 if sa1710 = 1; otherwise 0
   inputs: SOCS3_rna (activates)
- CTSK_rna: level 1 if sa1372 = 1 and sa1524 = 1 and csa80 = 1; otherwise 0
   inputs: JUN_phosphorylated (activates), FOS_Nucleus (activates), NFKB/N_complex (activates)
   PMID 25368616, PMID 16356770
   Reference hsa04380+3725
- CALCR_rna: level 1 if sa1372 = 1 and sa1524 = 1 and csa80 = 1; otherwise 0
   inputs: JUN_phosphorylated (activates), FOS_Nucleus (activates), NFKB/N_complex (activates)
   PMID 25368616, PMID 16356770
- ITGB3_rna: level 1 if sa1372 = 1 and sa1524 = 1 and csa80 = 1; otherwise 0
   inputs: JUN_phosphorylated (activates), FOS_Nucleus (activates), NFKB/N_complex (activates)
   PMID 25368616, PMID 16356770
   Reference hsa04380+3690
- NFATC1_Cytoplasm: level 1 if (csa79 = 1 or sa1669 = 1) and sa1726 = 1 and sa1703 = 0; otherwise 0
   inputs: NFATC1_Cytoplasm (activates), NFKB_complex (activates), CALCINEURIN (activates), IRF8_Cytoplasm (inhibits)
   IPA
- NFATC1_Nucleus: level 1 if sa1726 = 1; otherwise 0
   inputs: NFATC1_Cytoplasm (activates)
   IPA
- IFNA1/B1: level 1 if sa1099 = 1; otherwise 0
   inputs: IFNB1_rna (activates)
- TYK2_phosphorylated: level 1 if csa102 = 1; otherwise 0
   inputs: IFNA1/B1/IFNAR1/R2_complex (activates)
   PMID 24362405, PMID 25630235
- HOMODIMER STAT3: level 1 if sa1278 = 1 and sa1736 = 0; otherwise 0
   inputs: STAT3_phosphorylated_Cytoplasm (activates), SIN3A (inhibits)
   PMID 25630235, PMID 24362405
- IRF9: level 1 if sa1738 = 1; otherwise 0
   inputs: IRF9 (activates)
   PMID 25630235, PMID 24362405
- Inflammation_phenotype: level 1 if csa80 = 1 or sa1662 = 1 or sa1665 = 1 or sa1664 = 1 or sa1660 = 1 or sa1339 = 1 or sa1099 = 1 or sa1659 = 1 or sa1740 = 1 or sa1743 = 1 or sa1744 = 1 or sa1777 = 1 or sa1778 = 1 or sa1784 = 1; otherwise 0
   inputs: NFKB/N_complex (activates), TNF_Secreted Molecules (activates), IL1B_Secreted Molecules (activates), IL17A_Secreted Molecules (activates), CXCL8 (activates), IFNA1_rna (activates), IFNB1_rna (activates), IL6_Secreted Molecules (activates), CXCL9 (activates), CXCL10 (activates), CXCL11 (activates), IRF5_Secreted Molecules (activates), IRF7 (activates), IRF1 (activates)
- CXCL9: level 1 if sa1528 = 1 and sa1780 = 1; otherwise 0
   inputs: IRF3_phosphorylated (activates), HOMODIMER STAT1 (activates)
   Reference hsa04620+3661
- CXCL10: level 1 if sa1528 = 1 and sa1780 = 1; otherwise 0
   inputs: IRF3_phosphorylated (activates), HOMODIMER STAT1 (activates)
   Reference hsa04620+3661
- CXCL11: level 1 if sa1528 = 1 and sa1780 = 1; otherwise 0
   inputs: IRF3_phosphorylated (activates), HOMODIMER STAT1 (activates)
   Reference hsa04620+3661
- CXCL1: level 1 if csa80 = 1; otherwise 0
   inputs: NFKB/N_complex (activates)
   Reference hsa04621+2919
- CXCL2: level 1 if csa80 = 1; otherwise 0
   inputs: NFKB/N_complex (activates)
   Reference hsa04621+2919
- CXCL3: level 1 if csa80 = 1; otherwise 0
   inputs: NFKB/N_complex (activates)
   Reference hsa04621+2919
- NFATC1_Secreted Molecules: level 1 if sa1372 = 1 and sa1524 = 1 and sa1728 = 1 and sa1705 = 0; otherwise 0
   inputs: JUN_phosphorylated (activates), FOS_Nucleus (activates), IRF8_Nucleus (inhibits), NFATC1_Nucleus (activates)
   PMID 25368616, PMID 16356770
   IPA
- STAT2: level 1 if sa1759 = 1; otherwise 0
   inputs: STAT2 (activates)
- IRF5_Secreted Molecules: level 1 if csa106 = 1; otherwise 0
   inputs: ISGF3_complex (activates)
   PMID 24362405, PMID 25630235
- IRF7: level 1 if csa106 = 1; otherwise 0
   inputs: ISGF3_complex (activates)
   PMID 25630235, PMID 24362405
- HOMODIMER STAT1: level 1 if sa759 = 1; otherwise 0
   inputs: STAT1_phosphorylated_Cytoplasm (activates)
- IRF1: level 1 if sa1780 = 1; otherwise 0
   inputs: HOMODIMER STAT1 (activates)
- ITAM: level 1 if sa1793 = 1 and sa1792 = 1; otherwise 0
   inputs: ITAM (activates), OSCAR (activates)
   PMID 25368616, PMID 16356770
- SYK: level 1 if sa1795 = 1 and sa1793 = 1; otherwise 0
   inputs: SYK (activates), ITAM (activates)
   PMID 25368616, PMID 16356770
- PLCG1: level 1 if sa1797 = 1 and sa1795 = 1; otherwise 0
   inputs: PLCG1 (activates), SYK (activates)
   PMID 25368616, PMID 16356770
- JUP_rna: level 1 if sa136 = 1; otherwise 0
   inputs: RUNX1_Nucleus (activates)
- RAB5A: level 1 if sa1296 = 1; otherwise 0
   inputs: RAB5A_rna (activates)
   PMID 24574214
- RHOQ: level 1 if sa785 = 1 and sa786 = 1; otherwise 0
   inputs: RHOQ (activates), CRKL_phosphorylated (activates)
   Reference hsa04910+23433